EC 1.8.1.21: dissimilatory dimethyldisulfide reductase

Reaction catalysed:
- 2 methanethiol + NAD(+) = dimethyl disulfide + NADH + H(+)
Comments:
- The enzyme's activity has been demonstrated in the bacterium Thiobacillus thioparus E6.
- The methanethiol formed is eventually oxidized to sulfate and carbon dioxide, and the latter assimilated for autotrophic growth.
Class: Oxidoreductases (EC 1.-.-.-) > Acting on a sulfur group of donors (EC 1.8.-.-) > With NAD(+) or NADP(+) as acceptor (EC 1.8.1.-)
Rhea reactions: 2 methanethiol + NAD(+) = dimethyl disulfide + NADH + H(+) (RHEA:59056)
